FLNB: pathway-derived functional interactions
Reactome functional interaction network. Organism: Homo sapiens.

- FLNB is acted on by [catalysis, same complex, shared input] ISG15, PTK2, PTK2B.
- FLNB is acted on by [catalysis, shared input] ARIH1, HERC5, UBE2L6.
- FLNB is functionally linked, without direction, to [same complex, shared input] ACTB, ACTBL2, ACTG1, ACTN1, ACTN2, ACTN4, COL10A1, COL11A1, COL11A2, COL12A1, COL13A1, COL14A1, COL15A1, COL16A1, COL17A1, COL1A1, COL1A2, COL20A1, COL27A1, COL2A1, COL3A1, COL4A1, COL4A2, COL4A3, COL4A4, COL4A5, COL4A6, COL5A1, COL5A2, COL5A3, COL6A1, COL6A2, COL6A3, COL8A1, COL8A2, COL9A1, COL9A2, COL9A3, DMBT1, FN1, ITGA1, ITGA10, ITGA11, ITGA2, ITGA2B, ITGA3, ITGA4, ITGA5, ITGA6, ITGA7, ITGA8, ITGA9, ITGAD, ITGAE, ITGAL, ITGAM, ITGAV, ITGAX, ITGB1, ITGB2, ITGB4, ITGB5, ITGB6, ITGB7, ITGB8, ITGBL1, LAMA1, LAMA2, LAMA3, LAMA4, LAMA5, LAMB1, LAMB2, LAMB3, LAMB4, LAMC1, LAMC2, LAMC3, NTN4, VCL.
- FLNB is functionally linked, without direction, to [shared input] LIMS1, PARVA, PARVB.